Relations of Homo sapiens (25R)-3alpha,7alpha,12alpha-trihydroxy-5beta-cholestan-26-oyl-CoA(4-) in HumanCyc, through Pathway Commons
The pairs below are inferred automatically from reactions and complexes. Any citations are for those, not for the pair itself.

(25R)-3alpha,7alpha,12alpha-trihydroxy-5beta-cholestan-26-oyl-CoA(4-) is produced from (25R)-3alpha,7alpha,12alpha-trihydroxy-5beta-cholestan-26-oate; (25S)-3alpha,7alpha,12alpha-trihydroxy-5beta-cholestan-26-oyl-CoA(4-); coenzyme A(4-).
(25R)-3alpha,7alpha,12alpha-trihydroxy-5beta-cholestan-26-oyl-CoA(4-) is used to produce (24R,25R)-3alpha,7alpha,12alpha,24-tetrahydroxy-5beta-cholestan-26-oyl-CoA(4-); (25S)-3alpha,7alpha,12alpha-trihydroxy-5beta-cholestan-26-oyl-CoA(4-); hydrogen donor.
(25R)-3alpha,7alpha,12alpha-trihydroxy-5beta-cholestan-26-oyl-CoA(4-) reacts with acceptor.